Cornulin (gene CRNN, UniProt Q9UBG3, HMDBP07631, locus 1q21); also called 53 kDa putative calcium-binding protein, 53 kDa squamous epithelial-induced stress protein, 58 kDa heat shock protein, Squamous epithelial heat shock protein 53, Tumor-related protein

Organism: Homo sapiens
Location: Cytoplasm
General function: Involved in calcium ion binding
Specific function: Survival factor that participates in the clonogenicity of squamous esophageal epithelium cell lines, attenuates deoxycholic acid (DCA)-induced apoptotic cell death and release of calcium. When overexpressed in oral squamous carcinom cell lines, regulates negatively cell proliferation by the induction of G1 arrest
Domains: S_100 (PF01023)

Associated metabolites:
Calcium

Gene Ontology:
Function: ion binding; cation binding; metal ion binding; binding; calcium ion binding

References:
PMID 14702039, PMID 15489334, PMID 16710414, PMID 17287340, PMID 11056050, PMID 11606197, PMID 15896671, PMID 15854041, PMID 16466100, PMID 16640557, PMID 17289885